MNXR188409: 1D myo Inositol 1 4 5 trisphosphate nuclear transport via diffusion

Reaction: 1D-myo-inositol 1,4,5-trisphosphate [side 1] = 1D-myo-inositol 1,4,5-trisphosphate [side 2]
Mass and charge balanced. Transport between compartments.
Compounds:
- 1D-myo-inositol 1,4,5-trisphosphate (MNXM1103971; chebi:203600), C6H9O15P3, charge -6, SMILES O=P([O-])([O-])O[C@@H]1[C@H](O)[C@H](O)[C@@H](OP(=O)([O-])[O-])[C@H](OP(=O)([O-])[O-])[C@H]1O

The same reaction in each source database:
- BiGG MI145Ptn (1D myo Inositol 1 4 5 trisphosphate nuclear transport via diffusion): 1D myo Inositol 1 4 5 trisphosphate C6H9O15P3 [nucleus] = 1D myo Inositol 1 4 5 trisphosphate C6H9O15P3 [cytosol]
- BiGG SK_mi145p_c (Demand for 1D-Myo-Inositol 1,4,5-Trisphosphate): 1D myo Inositol 1 4 5 trisphosphate C6H9O15P3 [model boundary] = 1D myo Inositol 1 4 5 trisphosphate C6H9O15P3 [cytosol]
- ModelSEED rxn13345 (1D-myo-Inositol 1,4,5-trisphosphate nuclear transport via diffusion; 1D-myo-Inositol 1,4,5-trisphosphate transport via diffusion; MI145Ptn): Ins(1,4,5)P3 [inside] = Ins(1,4,5)P3 [outside]
- ModelSEED rxn32245 (1D-myo-Inositol 1,4,5-trisphosphate transport via diffusion; TR_met908_c_p): Ins(1,4,5)P3 [inside] = Ins(1,4,5)P3 [outside]
